Kinetic measurements of one enzymatic reaction
Rhodobacter sphaeroides: 1-hydroxycarotenoid 3,4-desaturase (EC 1.3.99.27), crtD (Q01671). Source: Purification and biochemical characterization of a hydroxyneurosporene desaturase involved in the biosynthetic pathway of the carotenoid spheroidene in Rhodobacter sphaeroides (PMID 9393712).
  - forward direction; rate law Michaelis-Menten; recombinant; pH 8, 30 °C; Km(1-Hydroxyneurosporene) 1.34e-05 M, concentration(unknown compound) 0.005 mg/ml, concentration(1-Hydroxyneurosporene) 0 to 5e-05 M

Reaction: Acceptor + 1-Hydroxyneurosporene <-> Reduced acceptor + Demethylspheroidene (SABIO-RK)